Regulon: IscR regulon
Organism: Dechloromonas aromatica RCB
Source: RegPrecise 3
Regulator type: Transcription factor
Regulation mode: activator (repressor)
Size: 10 genes in 2 operons
Method: comparative genomics reconstruction; positions are relative to the first gene's start codon
Biological process: Iron-sulfur cluster biogenesis
Effector: Iron-sulfur cluster redox state
Regulator family: Rrf2
Regulator locus tag: Daro_1948
Regulog: IscR - Various betaproteobacteria

Regulated operons:
- cysE. Site: ATAGCTGACAAATTCAGTCGAGTAT at -64 (score 6.1). Genes: cysE (Daro_1947): Serine acetyltransferase (EC 2.3.1.30).
- iscR-iscS1-iscS2-iscU-iscA-hscB-hscA-fdx-yfhJ. Sites: ATACCTGAGCAAAATAGTTGACTAA at -82 (score 5.2); ATAGTTGACTAATTTTCTCTGGTTT at -69 (score 6.3); ATAGTTGACCTTAATACTAGGTTAT at -40 (score 5.5). Genes: iscR (Daro_1948): Iron-sulfur cluster regulator IscR; iscS1 (Daro_1949): Cysteine desulfurase (EC 2.8.1.7), IscS subfamily; iscS2 (Daro_1950): Cysteine desulfurase (EC 2.8.1.7), IscS subfamily; iscU (Daro_1951): Iron-sulfur cluster assembly scaffold protein IscU; iscA (Daro_1952): Iron binding protein IscA for iron-sulfur cluster assembly; hscB (Daro_1953): Chaperone protein HscB; hscA (Daro_1954): Chaperone protein HscA; fdx (Daro_1955): ferredoxin, 2Fe-2S type, ISC system; yfhJ (Daro_1956): putative Fe-S cluster assembly protein.
